Possible Homo sapiens genes, matched automatically to the figure's text: BAX, BCL2L1, BAK1

Caption: Bcl-xL and Bcl-xS signaling in the intrinsic apoptosis pathway. The intrinsic pathway is activated by internal stimuli such as DNA damage, oxidative stress, or hypoxia. Bcl-xL inhibits the activation of Bax and Bak, preventing a loss of mitochondrial outer membrane (MOM) integrity and release of cytochrome c into the cytoplasm. Therefore, the Bcl-xL isoform is anti-apoptotic. On the other hand, Bcl-xS can inhibit Bcl-xL; thus, the activation of Bax and Bak results in a loss of MOM integrity. Cytochrome c is then released into the cytoplasm, which forms a complex with Apaf-1 and caspase-9 to form the apoptosome. The apoptosome goes on to activate caspase-3, resulting in cell apoptosis. Therefore, the Bcl-xS isoform is pro-apoptotic.
Paper: Modulation of the Apoptosis Gene Bcl-x Function Through Alternative Splicing. Megan Stevens, et al. Front Genet. 2019;10:804. PMC6743414, F1
Pathway figure: Bcl-xL and Bcl-xS signaling in the intrinsic apoptosis pathway
